Reaction: 3 reduced [NADPH--hemoprotein reductase] (MNXM1090405) + 9beta-pimara-7,15-diene (MNXM1807) + 3 O2 (MNXM735438) = 3 oxidized [NADPH--hemoprotein reductase] (MNXM1090406) + 9beta-pimara-7,15-dien-19-oate (MNXM2960) + 4 H2O (WATER)
Not balanced or not checked.
Compounds:
- reduced [NADPH--hemoprotein reductase] (MNXM1090405; rheaG:11964)
- 9beta-pimara-7,15-diene (MNXM1807; chebi:50067), C20H32, charge 0, SMILES C=C[C@]1(C)CC[C@@H]2C(=CC[C@H]3C(C)(C)CCC[C@]23C)C1
- O2 (MNXM735438; chebi:15379), O2, charge 0, SMILES O=O
- oxidized [NADPH--hemoprotein reductase] (MNXM1090406; rheaG:11965)
- 9beta-pimara-7,15-dien-19-oate (MNXM2960; chebi:63659), C20H29O2, charge -1, SMILES C=C[C@]1(C)CC[C@@H]2C(=CC[C@@H]3[C@]2(C)CCC[C@]3(C)C(=O)[O-])C1
- H2O (WATER; mnx:WATER), H2O, charge 0, SMILES [H]O[H]

The same reaction in each source database:
- Rhea: 9beta-pimara-7,15-diene + 3 reduced [NADPH--hemoprotein reductase] + 3 O2 = 9beta-pimara-7,15-dien-19-oate + 3 oxidized [NADPH--hemoprotein reductase] + 4 H2O + 4 H(+)

Names: 9beta-pimara-7,15-diene oxidase
EC numbers: 1.14.14.111 (9beta-pimara-7,15-diene oxidase)
Source identifiers: Rhea 31951
MetaNetX MNXR166742
